Compound: Phytanoyl-CoA
KEGG compound C02060

[Properties]
Formula: C41H74N7O17P3S
Exact mass: 1061.4075
Mol weight: 1062.05

[Reactions]
ATP + Phytanate + CoA <=> AMP + Diphosphate + Phytanoyl-CoA (R03631, EC 6.2.1.24)
Phytanoyl-CoA + 2-Oxoglutarate + Oxygen <=> 2-Hydroxyphytanoyl-CoA + Succinate + CO2 (R05722, EC 1.14.11.18)

[Cross-references]
PubChem: 5149
ChEBI: 15538
NIKKAJI: J2.735.475K
